MNXR199804: reaction in the MetaNetX namespace

Reaction: malonyl-CoA + (14S)-14-methyl-7,9,13,15,19-pentahydroxyuncos-2,4,10-trienoyl-[SpnE polyketide synthase] + 2 H(+) + NADPH = CO2 + (16S)-16-methyl-9,11,15,17,21-pentahydroxytricos-2,4,6,12-tetraenoyl-[SpnE polyketide synthase] + NADP(+) + CoA + H2O
Mass and charge balanced.

The same reaction in each source database:
- MetaCyc RXN-23113: malonyl-CoA + (14S)-14-methyl-7,9,13,15,19-pentahydroxyuncos-2,4,10-trienoyl-[SpnE polyketide synthase] + NADPH + 2 H+ => (16S)-16-methyl-9,11,15,17,21-pentahydroxytricos-2,4,6,12-tetraenoyl-[SpnE polyketide synthase] + coenzyme A + CO2 + H2O + NADP+
